Automatic matches of the figure's words to Homo sapiens gene names (unchecked): JAK2, PRL, GRB2, CCND1

Caption: The PRL-driven signaling pathways via the short or long PRL receptors, which was achieved from KEGG pathway database.
Paper: Prolactin Variants in Human Pituitaries and Pituitary Adenomas Identified With Two-Dimensional Gel Electrophoresis and Mass Spectrometry. Shehua Qian, et al. Front Endocrinol (Lausanne). 2018;9:468. PMC6121189, F6
Pathway figure: Prolactin-driven signaling pathways via the short or long prolactin receptors
